EC 3.4.22.66: calicivirin

Other names: calicivirus 3C-like protease; calicivirus endopeptidase; calicivirus TCP; calicivirus trypsin-like cysteine protease; Camberwell virus processing peptidase; Chiba virus processing peptidase; norovirus virus processing peptidase; Norwalk virus processing peptidase; rabbit hemorrhagic disease virus 3C endopeptidase; Southampton virus processing peptidase
Class: Hydrolases (EC 3.-.-.-) > Acting on peptide bonds (peptidases) (EC 3.4.-.-) > Cysteine endopeptidases (EC 3.4.22.-)
Reaction catalysed:
- Endopeptidase with a preference for cleavage when the P1 position is occupied by Glu-|-Xaa and the P1' position is occupied by Gly-|-Yaa
Comments:
- Viruses that are members of the Norovirus genus (Caliciviridae family) are a major cause of epidemic acute viral gastroenteritis.
- The non-structural proteins of these viruses are produced by proteolytic cleavage of a large precursor polyprotein, performed by a protease that is incorporated into the polyprotein.
- Cleavage sites are apparently defined by features based on both sequence and structure since several sites in the polyprotein fulfilling the identified sequence requirements are not cleaved.
- The presence of acidic (Asp), basic (Arg), aromatic (Tyr) or aliphatic (Leu) amino acids at the P1' position results in only minor differences in cleavage efficiency, suggesting that steric or conformational constraints may play a role in determining specificity.
- Changes to the amino acid at the P2 position do not alter cleavage efficiency.
- Belongs to peptidase family C37.
Cofactors recorded on its proteins: Mn(2+) (10), Mg(2+) (4)

Swiss-Prot proteins (25 in 25 organisms):
- Bovine enteric calicivirus NB (isolate Bovine/United States/N ebraska/1980) (BEC-NB): ORF1 (Q8JN60)
- Bovine enteric calicivirus Newbury agent-1 (isolate Bovine/UK/Newbury1/1976) (BEC): ORF1 (Q288N7)
- Canine calicivirus (strain 48) (CaCV): ORF1 (Q8V736)
- European brown hare syndrome virus (strain GD) (Ha/LV/EBHSV/GD/1989/FR) (EBHSV-GD): ORF1 (Q96725)
- Feline calicivirus (FCV): N0A3C0
- Feline calicivirus (strain CFI/68 FIV) (FCV): ORF1 (P27407)
- Feline calicivirus (strain Cat/United States/Urbana/1960) (FCV): ORF1 (Q66914)
- Feline calicivirus (strain F9) (FCV): ORF1 (P27409)
- Feline calicivirus (strain Japanese F4) (FCV): ORF1 (P27408)
- Lordsdale virus (strain GII/Human/United Kingdom/Lordsdale/1993) (Human enteric calicivirus) (Hu/NV/LD/1993/UK): ORF1 (P54634)
- Norovirus (isolate Mouse/NoV/United States/MNV1/2002/GV) (MNV-1) (Murine Norovirus 1): ORF1 (Q80J95)
- Norovirus (strain Human/NoV/United States/Norwalk/1968/GI) (Hu/NV/NV/1968/US): ORF1 (Q83883)
- Porcine enteric sapovirus (isolate Swine/United States/Cowden/1980) (Sw/SV/Cowden/1980/US): ORF1 (Q9QEJ5)
- Rabbit hemorrhagic disease virus (strain AST89) (Ra/LV/RHDV/AST89/1989/SP) (RHDV-AST89): ORF1 (Q86119)
- Rabbit hemorrhagic disease virus (strain BS89) (Ra/LV/RHDV/BS89/1989/IT) (RHDV-BS89): ORF1 (Q89273)
- Rabbit hemorrhagic disease virus (strain Rabbit/Germany/FRG/1989) (Ra/LV/RHDV/GH/1989/GE) (RHDV-FRG): ORF1 (P27410)
- Rabbit hemorrhagic disease virus (strain SD) (Ra/LV/RHDV/SD/1989/FR) (RHDV-SD): ORF1 (Q86117)
- Rabbit hemorrhagic disease virus (strain V-351) (Ra/LV/RHDV/V351/1991/CK) (RHDV-V351): ORF1 (P27411)
- San Miguel sea lion virus serotype 1 (SMSV-1) (SMSV serotype 1): ORF1 (P36286)
- San Miguel sea lion virus serotype 4 (SMSV-4) (SMSV serotype 4): ORF1 (P36287)
- Sapporo virus (isolate GI/Human/Germany/pJG-Sap01) (Hu/Dresden/pJG-Sap01/DE): Q672I1
- Sapporo virus (isolate GII/Human/Thailand/Mc10/2000) (Hu/SaV/Mc10/2000/Thailand): ORF1 (Q6XDK8)
- Sapporo virus (strain Human/United Kingdom/Manchester/1993) (Hu/SV/Man/1993/UK): ORF1 (Q69014)
- Southampton virus (strain GI/Human/United Kingdom/Southampton/1991) (SHV) (Hu/NV/SHV/1991/UK): ORF1 (Q04544)
- Vesicular exanthema of swine virus serotype A48 (isolate Swine/United States/A48/1948) (VESV): ORF1 (Q9DUN3)
